Reaction: Palmitoyl-CoA + 1-Palmitoyl-2-lysophosphatidylinositol <-> Coenzyme A + 1,2-Dipalmitoyl phosphatidylinositol (SABIO-RK)

Homo sapiens: 1-acylglycerol-3-phosphate O-acyltransferase (EC 2.3.1.51), LCLAT1 (Q6UWP7). Source: The microsomal cardiolipin remodeling enzyme acyl-CoA lysocardiolipin acyltransferase is an acyltransferase of multiple anionic lysophospholipids (PMID 19075029).
  Palmitoyl-CoA + 1-Palmitoyl-2-lysophosphatidylinositol => 1,2-Dipalmitoyl phosphatidylinositol + Coenzyme A; recombinant; pH 7.5, 22 °C; concentration(1-Palmitoyl-2-lysophosphatidylinositol) 0.0002 M, Km(Palmitoyl-CoA) 5.3e-05 M, Vmax 0.0001867 mol s^-1 g^-1, Vmax/Km(Palmitoyl-CoA) 3.523 l g^-1 s^-1, concentration(unknown compound) 0.05 mg/ml